3-Methyladenine (cpd00677) in ModelSEED biochemistry

formula C6H8N5, charge 1, mass 149.0; SMILES Cn1c[nH+]c(=N)c2[nH]cnc21; InChIKey ZPBYVFQJHWLTFB-UHFFFAOYSA-O

KEGG C00913; MetaCyc 3-Methyl-Adenines

Formed in:
- H2O + DNA-with-Alkylated-Adenines <=> 3-Methyladenine + DNA-N (rxn18017, EC 3.2.2.20)
- H2O + DNA-with-Alkylated-Adenines <=> 3-Methyladenine + DNA-containing-a-Purinic-Sites (rxn26131, EC 3.2.2.20)
- H2O + DNA-3-methyladenines <=> 3-Methyladenine + DNA-containing-a-Apyrimidinic-Sites (rxn47448, EC 3.2.2.20)
- H2O + DNA-3-methyladenines <=> 3-Methyladenine + DNA-containing-abasic-Sites (rxn60489)